MNXR181534: alcohol dehydrogenase [NAD(P)+]

Reaction: neral (MNXM1368414) + NADP(+) (MNXM5) = decanal (MNXM7260) + NADPH (MNXM738702)
Not balanced or not checked.
Compounds:
- neral (MNXM1368414; chebi:29020), C10H16O, charge 0, SMILES CC(C)=CCC/C(C)=C\C=O
- NADP(+) (MNXM5; chebi:58349), C21H25N7O17P3, charge -3, SMILES NC(=O)C1=CC=C[N+]([C@@H]2O[C@H](COP(=O)([O-])OP(=O)([O-])OC[C@H]3O[C@@H](N4C=NC5=C4N=CN=C5N)[C@H](OP(=O)([O-])[O-])[C@@H]3O)[C@@H](O)[C@H]2O)=C1
- decanal (MNXM7260; chebi:31457), C10H20O, charge 0, SMILES CCCCCCCCCC=O
- NADPH (MNXM738702; chebi:57783), C21H26N7O17P3, charge -4, SMILES NC(=O)C1=CN([C@@H]2O[C@H](COP(=O)([O-])OP(=O)([O-])OC[C@H]3O[C@@H](N4C=NC5=C4N=CN=C5N)[C@H](OP(=O)([O-])[O-])[C@@H]3O)[C@@H](O)[C@H]2O)C=CC1
EC numbers: 1.1.1.71 (alcohol dehydrogenase [NAD(P)(+)])

The same reaction in each source database:
- ModelSEED rxn36208 (alcohol dehydrogenase [NAD(P)+]; ALCOHOL-DEHYDROGENASE-NADP+-RXN.c.metaexp.CPD-8490_CPD-9762_NADP_NADPH; alcohol dehydrogenase [NAD(P)]; alcohol:NAD(P)+ oxidoreductase; aldehyde reductase (NADPH/NADH); retinal reductase): NADP + 5 H+ + Neral = NADPH + Decanal
